microRNA: hsa-miR-378d
Species: Homo sapiens
Database: miRTarBase
Content: experimentally tested microRNA to target interactions; genes are those of the organism named

Weak evidence from HITS-CLIP, PMID 19536157 (5):
DCTPP1, HIPK3, PPARGC1B, WDR33, RCC2

Weak evidence from HITS-CLIP, PMID 23313552 (3):
- ACACA (acetyl-CoA carboxylase alpha)
- LGSN (lengsin, lens protein with glutamine synthetase domain)
- P4HB (prolyl 4-hydroxylase subunit beta)

Weak evidence from HITS-CLIP, PMID 23824327 (3):
MYRF, NDST1, TGFB2

Weak evidence from HITS-CLIP, PMID 27418678 (2):
CELF4 IGDCC3

Weak evidence from HITS-CLIP, PMID 28735896 (1):
- DPY19L3 (dpy-19 like C-mannosyltransferase 3)

Weak evidence from PAR-CLIP, PMID 20371350 (2):
CACNG8 WTAP

Weak evidence from PAR-CLIP, PMID 21572407 (2):
- AKT1 (AKT serine/threonine kinase 1)
- RAP1B (RAP1B, member of RAS oncogene family)

Weak evidence from PAR-CLIP, PMID 22012620 (7):
- ARGFX (arginine-fifty homeobox)
- PRKD2 (protein kinase D2)
- CYP20A1 (cytochrome P450 family 20 subfamily A member 1)
- SPA17 (sperm autoantigenic protein 17)
- ARL8B (ARF like GTPase 8B)
- ESYT2 (extended synaptotagmin 2)
- HAUS3 (HAUS augmin like complex subunit 3)

Weak evidence from PAR-CLIP, PMID 22291592 (1):
- KCNJ6 (potassium inwardly rectifying channel subfamily J member 6)

Weak evidence from PAR-CLIP, PMID 23446348 (2):
- VPS37B (VPS37B subunit of ESCRT-I)
- TXNL1 (thioredoxin like 1)

Weak evidence from PAR-CLIP, PMID 23592263 (2):
- REST (RE1 silencing transcription factor)
- ZNF609 (zinc finger protein 609)

Weak evidence from PAR-CLIP, PMID 26701625 (2):
- LMNB2 (lamin B2)
- YY1 (YY1 transcription factor)

Weak evidence from PAR-CLIP, PMID 27292025 (2):
CAB39, RDH11
